Organism: Homo sapiens
Source: UniProt tissue, tissue

Members (3):
FCRL2, FCRL5, PRDM11

Category: Memory B-cells